inositol polyphosphate 5-phosphatase INPP5E
KEGG ortholog K20278
Symbol: INPP5E
EC: 3.1.3.36

[Reactions catalysed]
  1-Phosphatidyl-D-myo-inositol 4,5-bisphosphate + H2O <=> 1-Phosphatidyl-1D-myo-inositol 4-phosphate + Orthophosphate (R04404)
  Phosphatidylinositol-3,4,5-trisphosphate + H2O <=> 1-Phosphatidyl-1D-myo-inositol 3,4-bisphosphate + Orthophosphate (R09827)

[Pathways]
  Inositol phosphate metabolism (map00562)
  Metabolic pathways (map01100)
  Phosphatidylinositol signaling system (map04070)

[Diseases]
  Joubert syndrome and related disorders (H00530)
  Impaired intellectual development, truncal obesity, retinal dystrophy, and micropenis syndrome (H02899)

[Functional classification]
  Enzymes > 3. Hydrolases > 3.1  Acting on ester bonds > 3.1.3  Phosphoric-monoester hydrolases > 3.1.3.36  phosphoinositide 5-phosphatase

[Genes in model organisms]
  Homo sapiens (human): INPP5E
  Mus musculus (house mouse): Inpp5e
  Drosophila melanogaster (fruit fly): INPP5E
  Caenorhabditis elegans (nematode): inpp-1
  Rattus norvegicus (rat): Inpp5e
  Danio rerio (zebrafish): inpp5e

[Cross-references]
  GO: 0004439

[References]
  Kisseleva MV et al. The isolation and characterization of a cDNA encoding phospholipid-specific inositol polyphosphate 5-phosphatase. J Biol Chem 275:20110-6 (2000) doi:10.1074/jbc.M910119199
